Reaction: UDP + lipid A disaccharide (E. coli) + H(+) = 2-N,3-O-bis[(3R)-3-hydroxytetradecanoyl]-alpha-D-glucosaminyl 1-phosphate + UDP-2-N,3-O-bis[(3R)-3-hydroxytetradecanoyl]-alpha-D-glucosamine
Mass and charge balanced.
Compounds:
- UDP (MNXM1102128; chebi:58223), C9H11N2O12P2, charge -3, SMILES O=C1C=CN([C@@H]2O[C@H](COP(=O)([O-])OP(=O)([O-])[O-])[C@@H](O)[C@H]2O)C(=O)N1
- lipid A disaccharide (E. coli) (MNXM1370477; chebi:58466), C68H127N2O20P, charge -2, SMILES CCCCCCCCCCC[C@@H](O)CC(=O)N[C@H]1[C@H](OC[C@H]2O[C@H](OP(=O)([O-])[O-])[C@H](NC(=O)C[C@H](O)CCCCCCCCCCC)[C@@H](OC(=O)C[C@H](O)CCCCCCCCCCC)[C@@H]2O)O[C@H](CO)[C@@H](O)[C@@H]1OC(=O)C[C@H](O)CCCCCCCCCCC
- H(+) (MNXM1; mnx:PROTON), H, charge 1, SMILES [H+]
- 2-N,3-O-bis[(3R)-3-hydroxytetradecanoyl]-alpha-D-glucosaminyl 1-phosphate (MNXM1371373; chebi:57957), C34H64NO12P, charge -2, SMILES CCCCCCCCCCC[C@@H](O)CC(=O)N[C@H]1[C@@H](OP(=O)([O-])[O-])O[C@H](CO)[C@@H](O)[C@@H]1OC(=O)C[C@H](O)CCCCCCCCCCC
- UDP-2-N,3-O-bis[(3R)-3-hydroxytetradecanoyl]-alpha-D-glucosamine (MNXM722355; chebi:78847), C43H75N3O20P2, charge -2, SMILES CCCCCCCCCCC[C@@H](O)CC(=O)N[C@H]1[C@@H](OP(=O)([O-])OP(=O)([O-])OC[C@H]2O[C@@H](N3C=CC(=O)NC3=O)[C@H](O)[C@@H]2O)O[C@H](CO)[C@@H](O)[C@@H]1OC(=O)C[C@H](O)CCCCCCCCCCC

The same reaction in each source database:
- KEGG: UDP-2,3-bis(3-hydroxytetradecanoyl)glucosamine + Lipid X <=> UDP + Lipid A disaccharide
- MetaCyc: lipid X (E. coli) + UDP-2-N,3-O-bis[(3R)-3-hydroxytetradecanoyl]-alpha-D-glucosamine => lipid A disaccharide (E. coli) + UDP + H+
- Rhea: 2-N,3-O-bis[(3R)-3-hydroxytetradecanoyl]-alpha-D-glucosaminyl 1-phosphate + UDP-2-N,3-O-bis[(3R)-3-hydroxytetradecanoyl]-alpha-D-glucosamine = lipid A disaccharide (E. coli) + UDP + H(+)
- SABIO-RK: 2,3-Bis(3-hydroxytetradecanoyl)-beta-D-glucosaminyl 1-phosphate + UDP-2,3-bis(3-hydroxytetradecanoyl)glucosamine = UDP + 2,3,2',3'-Tetrakis(3-hydroxytetradecanoyl)-D-glucosaminyl-1,6-beta- D-glucosamine 1-phosphate
- ModelSEED: UDP-2,3-bis(3-hydroxytetradecanoyl)glucosamine + Lipid X = UDP + Lipid A disaccharide

Names: UDP-2,3-bis(3-hydroxytetradecanoyl)glucosamine:2,3-bis-(3-hydroxytetradecanoyl)-alpha-D-glucosaminyl-1-phosphate 2,3-bis(3-hydroxytetradecanoyl)-glucosaminyltransferase; R04606; UDP-2,3-bis(3-hydroxytetradecanoyl)-beta-D-glucosamine:2,3-bis-(3-; UDP-2,3-bis(3-hydroxytetradecanoyl)glucosamine:2,3-bis-(3-hydroxytetradecanoyl)-beta-D-glucosaminyl-1-phosphate 2,3-bis(3-hydroxytetradecanoyl)-glucosaminyltransferase; hydroxytetradecanoyl)-beta-D-glucosaminyl-1-phosphate; lipid-A-disaccharide synthase; lipid-a-disaccharide synthase
EC numbers: 2.4.1.182 (lipid-A-disaccharide synthase)
Source identifiers: KEGG R04606, MetaCyc LIPIDADISACCHARIDESYNTH-RXN, Rhea 22668, SABIO-RK 4275, ModelSEED rxn03159
MetaNetX MNXR145456
